The PEG-Grafted Poly(Terphenyl Piperidinium) Anion Exchange Membrane (PEG-PTP-AEM) Family (TC 1.D.259)
============================================================

Transporter Classification Database family. Class 1: Channels/Pores; subclass 1.D: Non-Ribosomally Synthesized Channels.

The PEG-grafted Poly(Terphenyl Piperidinium) Anion Exchange Membrane (PEG-PTP-AEM) Family Poly(ethylene glycol) (PEG) or oligo (ethylene glycol) (OEG) grafted anion exchange membranes (AEMs) exhibit improved ionic conductivity, high alkaline stability, and subsequent boosted AEM fuel cell performance, but too many PEG/OEG side chains may result in a reduction in the ion exchange capacity (IEC), which can have adverse effects on ion transport. A series of partially PEG-grafted poly(terphenyl piperidinium) with different side chain lengths were synthesized using simple postpolymerization modification to produce AEMs with balanced properties. The polar and flexible PEG side chains were responsible for the controlled water uptake and swelling, superior hydroxide conductivity (122 mS cm-1 at 80 °C with an IEC of 1.99 mmol g-1), and enhanced alkaline stability compared to the reference sample without PEG grafts (PTP). The performance of the AEM fuel cell with the membrane containing partial PEG side chains surpassed that with PTP membranes, demonstrating a highest peak power density of 1110 mW cm-2 at 80 °C under optimized conditions. This work provides a novel approach to the fabrication of high-performance AEM materials with balanced properties for alkaline fuel cell application.